Automatic matches of the figure's words to Homo sapiens gene names (unchecked): MTOR, CDK6, CDK4, RPS6

Caption: Schematic diagram of molecular signaling pathways relevant to the resistance to MAPK pathway inhibitors. Schematic summary of key molecular players in parental and resistant cells. MAPK and mTOR/P70S6K signaling pathways simultaneously promote cellular proliferation. Phosphorylation of rpS6 on Ser235/236 is positively primarily regulated by hyperactivated MAPK signaling in A375 cells. However, in A375-DR and A375-TR cells, phosphorylation of rpS6 at Ser235/236 is more dependent on the mTOR/P70S6K signaling pathway, which mediates the resistance to MAPK pathway inhibitors. Dotted lines indicate weak regulation, and triple arrows denote strongly positive regulation
Paper: Aberrant modulation of ribosomal protein S6 phosphorylation confers acquired resistance to MAPK pathway inhibitors in BRAF-mutant melanoma. Ming-zhao Gao, et al. Acta Pharmacol Sin. 2019 Feb;40(2):268-278. PMC6329746, F6
Pathway figure: Molecular signaling pathways relevant to the resistance to MAPK pathway inhibitors
